A drug

Properties
  Formula: C18H25ClN2O
  Exact mass: 320.1655
  Mol weight: 320.85

Efficacy
  Anesthetic (local)

Class
  Neuropsychiatric agent
  DG02030  Anesthetics
  DG01675  Local anesthetic
  DG01673  Amide type local anesthetic

This drug is Rodocaine (USAN).
KEGG drug D05743

Classification
  Drug groups > Neuropsychiatric agent > DG02030  Anesthetics > DG01675  Local anesthetic > DG01673  Amide type local anesthetic

Cross-references
  CAS: 38821-80-6
  PubChem: 47207404
  LigandBox: D05743
  NIKKAJI: J244.509C
